CSNK2A1 (part 1 of 2)
Organism: Homo sapiens
Modification: phosphorylation
Protein name: Casein kinase II subunit alpha

Substrates and sites (the sources may list a subunit or partner of the modifying enzyme):
AATF: Ser155 [PhosphoSite]; Ser288 [PhosphoSite]; Ser320 [PhosphoSite]; Ser321 [PhosphoSite]
ABCA1: Thr1242 [KEA, PhosphoNetworks, PhosphoSite, phosphoELM; PMID 15218032]; Thr1243 [KEA, PhosphoNetworks, PhosphoSite, phosphoELM; PMID 15218032]; Ser1255 [KEA, PhosphoSite, phosphoELM; PMID 15218032]
ABCC1: Thr249 [PhosphoSite, SIGNOR; PMID 22695718]
ABCF1: Ser109 [HPRD, PhosphoSite, SIGNOR, phosphoELM; PMID 17894550]; Ser140 [HPRD, PhosphoSite, SIGNOR, phosphoELM; PMID 17894550]
ACACA: Ser29 [HPRD, KEA, SIGNOR; PMID 18212344, 18452278, 18669648, 18691976, 18767875, 19413330, 19415658, 19651622, 19664994, 19664995, 20068231, 20166139, 2900140, 15302935, 17081983]; Ser66 [HPRD, KEA, PhosphoSite, phosphoELM; PMID 18212344, 18452278, 18669648, 18691976, 18767875, 19413330, 19415658, 19651622, 19664994, 19664995, 20068231, 20166139, 2900140, 15302935, 17081983]
ACE: Ser1299 [KEA, PhosphoSite, SIGNOR, phosphoELM; PMID 14615289, 12386153]
ACE2: Ser787 [PhosphoSite]
AIP: Ser43 [HPRD, KEA, PhosphoSite, SIGNOR; PMID 12361709]
AKT1: Ser129 [HPRD, KEA, PhosphoNetworks, PhosphoSite, SIGNOR, Sparser, phosphoELM; PMID 12149249, 15818404, 21735093, 28451126, 29732088]
AKT2: Ser131 [PhosphoSite]
AMPH: Thr350 [PhosphoSite, SIGNOR; PMID 16945112]; Thr387 [PhosphoSite, SIGNOR; PMID 16945112]
ANP32A: Ser158 [HPRD, KEA, PhosphoSite, phosphoELM; PMID 15287743]; Ser204 [KEA, PhosphoSite, phosphoELM; PMID 15287743]
ANP32B: Thr244 [HPRD, PhosphoSite, SIGNOR, phosphoELM; PMID 17178712, 19130553]
APEX1: Ser123 [HPRD, KEA, SIGNOR; PMID 10023679]; Ser290 [KEA, phosphoELM; PMID 10023679]
APOE: Ser314 [PhosphoSite]
AQP4: Ser254 [KEA; PMID 11742978]; Ser263 [KEA; PMID 11742978]; Ser276 [HPRD, KEA, SIGNOR, phosphoELM; PMID 11742978]; Ser285 [HPRD, KEA, SIGNOR, phosphoELM; PMID 11742978]; Ser294 [KEA; PMID 11742978]; Ser316 [HPRD, KEA, SIGNOR, phosphoELM; PMID 11742978]
ARNT: Ser77 [HPRD, KEA, PhosphoSite, SIGNOR, phosphoELM; PMID 16129408, 18669648]
ARRB2: Thr382 [HPRD, KEA, PhosphoNetworks, PhosphoSite, SIGNOR, phosphoELM; PMID 11877451]; Thr403 [HPRD, PhosphoSite, phosphoELM]
ASIC3: Ser5 [HPRD, KEA; PMID 9886053]
ATF1: Ser36 [HPRD, KEA, PhosphoSite, SIGNOR, phosphoELM; PMID 18452278, 18669648, 9685505, 20730097]; Ser38 [SIGNOR; PMID 20730097]; Ser41 [PhosphoSite, SIGNOR; PMID 20730097]; Ser44 [SIGNOR; PMID 20730097]; Ser47 [HPRD, PhosphoSite]; Ser50 [PhosphoSite]; Ser51 [PhosphoSite]; Ser63 [SIGNOR; PMID 8663317]
ATF4: Ser215 [PhosphoSite, SIGNOR; PMID 23123191]
ATXN3: Ser236 [PhosphoSite, SIGNOR; PMID 19542537]; Ser335 [PhosphoSite]
BCAM: Ser598 [PhosphoSite]
BCR: Ser1220 [KEA; PMID 11084041, 15144186]; Ser1264 [HPRD, KEA, PhosphoSite, phosphoELM; PMID 11084041, 15144186]
BID: Thr59 [HPRD, KEA, SIGNOR; PMID 11583622]; Ser64 [HPRD, KEA, SIGNOR; PMID 11583622]; Thr105 [HPRD, KEA, PhosphoSite, phosphoELM; PMID 11583622]; Ser110 [HPRD, KEA, phosphoELM; PMID 11583622]
BIK: Thr33 [KEA, PhosphoNetworks, PhosphoSite; PMID 11084041]; Ser35 [KEA, PhosphoNetworks, PhosphoSite, phosphoELM; PMID 11084041]
BIRC5: Thr48 [PhosphoSite]
BMI1: Ser110 [PhosphoSite, SIGNOR, Sparser; PMID 28270146]
BRCA1: Ser1572 [HPRD, KEA, PhosphoSite, SIGNOR; PMID 10403822]; Ser1593 [HPRD, PhosphoSite]
BRMS1: Ser30 [PhosphoSite, SIGNOR; PMID 26980766]
C1R: Ser206 [HPRD, KEA, PhosphoSite, SIGNOR, phosphoELM; PMID 8635594, 96221263]
CABP1: Ser120 [KEA; PMID 14685260]; Ser180 [KEA; PMID 14685260]
CACNA1S: Ser1575 [SIGNOR; PMID 20937870]
CALM1: Thr80 [PhosphoSite, SIGNOR, phosphoELM; PMID 26675311]; Ser82 [PhosphoSite, SIGNOR; PMID 26675311]; Ser102 [PhosphoSite, SIGNOR, phosphoELM; PMID 26675311]; Thr118 [PhosphoSite, SIGNOR; PMID 26675311]
CALM2: Thr80 [KEA, PhosphoSite, phosphoELM; PMID 92065884]; Ser102 [KEA, phosphoELM; PMID 92065884]
CALM3: Thr80 [KEA, PhosphoSite, phosphoELM; PMID 92065884]; Ser102 [KEA, phosphoELM; PMID 92065884]
CALU: Thr73 [PhosphoSite]; Thr232 [PhosphoSite]
CANX: Ser554 [HPRD, KEA, PhosphoSite, phosphoELM; PMID 17081983, 9642293]; Ser564 [HPRD, KEA, PhosphoSite, phosphoELM; PMID 17081983, 9642293]
CAPZA1: Ser9 [HPRD, PhosphoSite, SIGNOR; PMID 15831458]
CARD9: Thr531 [PhosphoSite, SIGNOR; PMID 17936701]; Thr533 [PhosphoSite, SIGNOR; PMID 17936701]
CASP2: Ser157 [HPRD, PhosphoSite, SIGNOR; PMID 16193064]
CASQ2: Ser385 [HPRD, KEA, PhosphoSite, SIGNOR; PMID 1985907]; Ser393 [PhosphoSite]
CAST: Ser655 [PhosphoSite, SIGNOR; PMID 29581866]
CAV1: Ser88 [HPRD, KEA, SIGNOR, phosphoELM; PMID 8058322]
CAV2: Ser23 [HPRD, PhosphoSite, SIGNOR, phosphoELM; PMID 12743374]; Ser36 [HPRD, PhosphoSite, SIGNOR, phosphoELM; PMID 12743374]
CBX1: Thr51 [PhosphoSite, SIGNOR; PMID 19657222]
CBX5: Ser11 [SIGNOR; PMID 21245376]; Ser12 [SIGNOR; PMID 21245376]; Ser13 [SIGNOR; PMID 21245376]; Ser14 [SIGNOR; PMID 21245376]
CCAR2: Thr454 [SIGNOR; PMID 24962073]
CCNF: Ser621 [PhosphoSite, SIGNOR; PMID 29021214]
CCNH: Thr315 [HPRD, KEA, PhosphoSite, phosphoELM; PMID 12140753, 17081983]
CD5: Ser482 [HPRD, KEA, PhosphoSite, SIGNOR, phosphoELM; PMID 9834084]; Ser483 [HPRD, KEA, PhosphoNetworks, PhosphoSite, SIGNOR, phosphoELM; PMID 9834084]; Ser485 [HPRD, KEA, PhosphoNetworks, PhosphoSite, RLIMS-P, SIGNOR, phosphoELM; PMID 9834084]
CD6: Ser480 [PhosphoSite]; Ser482 [PhosphoSite]; Ser484 [PhosphoSite]
CDC25B: Ser172 [HPRD, KEA; PMID 12527891]; Ser173 [HPRD, KEA; PMID 12527891]; Ser186 [HPRD, KEA, PhosphoSite, SIGNOR, phosphoELM; PMID 12527891]; Ser187 [HPRD, KEA, PhosphoNetworks, PhosphoSite, SIGNOR, phosphoELM; PMID 12527891]
CDC25C: Thr236 [KEA, PhosphoSite, SIGNOR; PMID 15064744]
CDC27: Ser154 [PhosphoSite, SIGNOR; PMID 21209074]
CDC34: Ser203 [HPRD, KEA, PhosphoNetworks, PhosphoSite, SIGNOR, phosphoELM; PMID 11546811]; Ser222 [HPRD, KEA, PhosphoNetworks, PhosphoSite, SIGNOR, phosphoELM; PMID 11546811]; Ser231 [HPRD, KEA, PhosphoNetworks, PhosphoSite, SIGNOR, phosphoELM; PMID 11546811, 12037680]; Thr233 [HPRD, KEA, PhosphoSite, SIGNOR, phosphoELM; PMID 11546811]; Ser236 [HPRD, PhosphoSite, SIGNOR, phosphoELM; PMID 11546811]
CDC37: Ser13 [HPRD, KEA, PhosphoNetworks, PhosphoSite, SIGNOR, phosphoELM; PMID 12930845, 15082798, 19413330, 20068231]
CDH1: Ser838 [HPRD, KEA, PhosphoSite, SIGNOR; PMID 10671552]; Ser840 [KEA; PMID 10671552]; Ser847 [HPRD, KEA, PhosphoSite; PMID 10671552]; Ser850 [PhosphoSite]; Ser851 [HPRD, KEA, SIGNOR, phosphoELM; PMID 10671552]; Ser853 [HPRD, KEA, PhosphoSite, SIGNOR; PMID 10671552]
CDK1: Ser39 [HPRD, KEA, PhosphoNetworks, PhosphoSite, RLIMS-P, SIGNOR, phosphoELM; PMID 1400350, 18691976, 10998356, 15788687]
CDKN1B: Ser83 [KEA, PhosphoSite, phosphoELM; PMID 15034923]
CEBPD: Ser57 [PhosphoSite, SIGNOR; PMID 25680545]
CERS4: Ser342 [PhosphoSite, SIGNOR; PMID 26887952]; Ser347 [PhosphoSite, SIGNOR; PMID 26887952]; Ser349 [PhosphoSite, SIGNOR; PMID 26887952]; Ser350 [PhosphoSite, SIGNOR; PMID 26887952]
CERS5: Ser350 [PhosphoSite, SIGNOR; PMID 26887952]; Ser354 [PhosphoSite, SIGNOR; PMID 26887952]; Ser355 [PhosphoSite, SIGNOR; PMID 26887952]; Ser356 [PhosphoSite, SIGNOR; PMID 26887952]
CERS6: Ser341 [PhosphoSite, SIGNOR; PMID 26887952]; Ser345 [PhosphoSite, SIGNOR; PMID 26887952]; Ser346 [PhosphoSite, SIGNOR; PMID 26887952]; Ser347 [PhosphoSite, SIGNOR; PMID 26887952]
CETN1: Thr138 [PhosphoSite]
CETN2: Thr138 [PhosphoSite]; Ser158 [PhosphoSite]
CFTR: Thr421 [PhosphoSite]; Ser422 [PhosphoSite, SIGNOR; PMID 21930781]; Ser427 [PhosphoSite]; Ser511 [PhosphoSite, SIGNOR; PMID 21930781]; Thr1471 [SIGNOR; PMID 21930781]
CHD4: Ser308 [PhosphoSite]; Ser310 [PhosphoSite]; Ser428 [PhosphoSite]
CLTB: Ser11 [HPRD, KEA, SIGNOR; PMID 2874131, 3128543]; Ser13 [HPRD, KEA, SIGNOR; PMID 2874131, 3128543]
COL17A1: Ser542 [PhosphoSite, phosphoELM]; Ser544 [PhosphoSite, phosphoELM]
CORO1C: Ser463 [PhosphoSite, SIGNOR; PMID 22355754]
CREB1: Ser108 [PhosphoSite]; Ser111 [HPRD, PhosphoSite, phosphoELM]
CREB3: Ser46 [PhosphoSite, SIGNOR; PMID 31941600]
CREM: Thr47 [KEA; PMID 8404858]; Thr63 [HPRD, KEA; PMID 8404858]; Ser110 [HPRD, KEA; PMID 8404858]
CSNK2A1: Tyr182 [HPRD, PhosphoSite]
CSNK2B: Ser2 [HPRD, KEA, PhosphoSite, phosphoELM; PMID 17081983, 1939094, 8269941]; Ser3 [HPRD, KEA, PhosphoSite, phosphoELM; PMID 17081983, 1939094]
CTDP1: Ser575 [HPRD, KEA, PhosphoSite, SIGNOR, phosphoELM; PMID 12591939]; Thr584 [PhosphoSite]; Ser740 [HPRD, KEA, PhosphoSite, SIGNOR, phosphoELM; PMID 12591939, 18669648, 19664994, 19664995, 15302935]; Ser942 [PhosphoSite]; Ser944 [PhosphoSite]
CTNNA1: Ser641 [HPRD, PhosphoSite, SIGNOR, Sparser, phosphoELM; PMID 19941816, 20858269]
CTNNB1: Ser29 [HPRD, KEA, PhosphoSite, SIGNOR; PMID 12432063]; Thr102 [HPRD, KEA, PhosphoSite, SIGNOR, phosphoELM; PMID 12432063]; Thr112 [HPRD, KEA, PhosphoSite, RLIMS-P, SIGNOR, phosphoELM; PMID 12432063]; Thr393 [HPRD, KEA, PhosphoSite, SIGNOR, phosphoELM; PMID 12700239]
DAXX: Ser737 [PhosphoSite, SIGNOR; PMID 21474068]; Ser739 [PhosphoSite, SIGNOR; PMID 21474068]
DDHD1: Ser92 [SIGNOR; PMID 11328814]; Ser104 [PhosphoSite, SIGNOR; PMID 11328814]; Ser711 [SIGNOR; PMID 11328814]
DDIT3: Ser14 [HPRD, KEA, PhosphoNetworks, PhosphoSite, SIGNOR, phosphoELM; PMID 12876286]; Ser15 [HPRD, KEA, PhosphoSite, SIGNOR, phosphoELM; PMID 12876286]; Ser15 [HPRD, KEA, PhosphoSite, SIGNOR, phosphoELM; PMID 12876286]; Ser30 [HPRD, KEA, PhosphoNetworks, PhosphoSite, SIGNOR; PMID 12876286]; Ser31 [HPRD, KEA, PhosphoNetworks, PhosphoSite, SIGNOR, phosphoELM; PMID 12876286]; Ser37 [HPRD, PhosphoSite, phosphoELM]; Ser38 [HPRD, PhosphoSite, phosphoELM]; Ser53 [HPRD, PhosphoSite, phosphoELM]; Ser54 [HPRD, PhosphoSite, phosphoELM]
DEK: Ser32 [PhosphoSite, SIGNOR; PMID 15199154, 16809543]; Ser243 [PhosphoSite]; Ser244 [PhosphoSite]; Ser251 [PhosphoSite]; Ser301 [PhosphoSite]; Ser303 [PhosphoSite]; Ser306 [PhosphoSite]
DHFR: Ser145 [PhosphoSite]; Ser168 [PhosphoSite]
DLG3: Ser295 [PhosphoSite]
DNAJB2: Ser247 [PhosphoSite]; Ser250 [PhosphoSite]; Ser264 [PhosphoSite]
DNMT3A: Ser390 [PhosphoSite, SIGNOR; PMID 25066127]; Ser393 [PhosphoSite, SIGNOR; PMID 25066127]
DPF3: Ser348 [PhosphoSite]
DTD1: Ser179 [PhosphoSite, SIGNOR; PMID 25258324]; Ser181 [PhosphoSite, SIGNOR; PMID 25258324]; Ser182 [PhosphoSite, SIGNOR; PMID 25258324]; Thr187 [PhosphoSite, SIGNOR; PMID 25258324]; Ser194 [PhosphoSite, SIGNOR; PMID 25258324]; Ser196 [PhosphoSite, SIGNOR; PMID 25258324]; Ser197 [PhosphoSite, SIGNOR; PMID 25258324]; Ser204 [PhosphoSite]; Ser205 [PhosphoSite]
ECD: Ser503 [PhosphoSite]; Ser505 [PhosphoSite]; Ser518 [PhosphoSite]
ECE1: Thr9 [PhosphoSite]; Ser18 [PhosphoSite]; Ser20 [PhosphoSite]
EEF1B2: Ser106 [HPRD, KEA, PhosphoSite, SIGNOR, phosphoELM; PMID 14729942, 15302935, 15345747, 17287340, 17693683, 18212344, 18452278, 18491316, 18669648, 19413330, 19415658, 19651622, 19664994, 19664995, 20058876, 20068231, 20166139, 20230923, 8547318, 17081983]; Ser112 [HPRD, KEA, PhosphoSite, SIGNOR; PMID 18669648, 19413330, 19415658, 20068231, 8547318]
EEF1D: Ser162 [PhosphoSite, SIGNOR; PMID 21936567]; Ser528 [HPRD, PhosphoSite, phosphoELM]
EGR1: Ser104 [PhosphoSite]; Thr148 [PhosphoSite]; Ser196 [PhosphoSite]; Ser301 [PhosphoSite]; Ser378 [HPRD, KEA, PhosphoSite, SIGNOR, phosphoELM; PMID 8662759]; Thr391 [HPRD, KEA, PhosphoSite, SIGNOR; PMID 8662759]; Thr526 [HPRD, KEA, SIGNOR; PMID 8662759]
EHMT2: Ser211 [PhosphoSite]
EIF2B5: Ser717 [HPRD, KEA, PhosphoNetworks, PhosphoSite, SIGNOR, phosphoELM; PMID 11500362, 18669648]; Ser718 [HPRD, KEA, PhosphoNetworks, PhosphoSite, SIGNOR, phosphoELM; PMID 11500362, 18669648]
EIF2S2: Ser2 [HPRD, KEA, PhosphoSite, SIGNOR, phosphoELM; PMID 18452278, 18691976, 19651622, 20068231, 8024572, 17081983, 16225457]; Ser67 [HPRD, KEA, PhosphoSite, SIGNOR, phosphoELM; PMID 18452278, 18669648, 19651622, 20068231, 8024572, 16225457]
EIF3J: Ser127 [PhosphoSite, SIGNOR; PMID 25887626]
EIF4EBP1: Ser112 [HPRD, KEA, PhosphoSite, SIGNOR, phosphoELM; PMID 11146653, 12588975, 18212344, 9806882]
EIF4G1: Ser1239 [PhosphoSite]
EIF4G2: Ser902 [PhosphoSite, SIGNOR; PMID 29530922]
EIF5: Ser174 [HPRD, KEA, SIGNOR; PMID 11861906]; Thr207 [PhosphoNetworks, PhosphoSite]; Thr208 [PhosphoSite]; Ser389 [HPRD, KEA, PhosphoNetworks, PhosphoSite, SIGNOR, phosphoELM; PMID 11861906, 17287340, 18452278, 18669648, 18691976, 19413330, 19415658, 19651622, 20068231, 16227438, 17081983, 18649047]; Ser390 [HPRD, KEA, PhosphoNetworks, PhosphoSite, RLIMS-P, SIGNOR, phosphoELM; PMID 11861906, 17287340, 18452278, 18669648, 18691976, 19413330, 19415658, 19651622, 20068231, 16227438, 17081983, 18649047]
ERCC3: Ser751 [HPRD, KEA, PhosphoSite, SIGNOR, phosphoELM; PMID 15549133]
ERH: Thr18 [HPRD, KEA; PMID 9074495]; Ser24 [HPRD, KEA, PhosphoSite; PMID 9074495]
ESR1: Ser167 [HPRD, KEA, PhosphoSite, phosphoELM; PMID 11139588, 11432835, 11507039, 7838153, 9528769]; Ser282 [PhosphoSite, SIGNOR, Sparser, phosphoELM; PMID 20043841, 26703694]; Ser559 [PhosphoSite, SIGNOR, Sparser, phosphoELM; PMID 20043841, 26703694]
EXOSC9: Ser392 [PhosphoSite, SIGNOR; PMID 19217413]; Ser394 [PhosphoSite, SIGNOR; PMID 19217413]; Ser411 [HPRD, PhosphoSite, phosphoELM]
F11R: Ser34 [HPRD, KEA; PMID 7646439]
F5: Ser692 [HPRD, KEA, PhosphoNetworks, SIGNOR, phosphoELM; PMID 19824718, 9525959]; Ser720 [KEA, PhosphoNetworks, PhosphoSite, phosphoELM; PMID 14594814, 9525959]
FAF1: Ser289 [HPRD, KEA, PhosphoNetworks, PhosphoSite, SIGNOR, phosphoELM; PMID 11378439, 11713579, 12832043]; Ser291 [HPRD, KEA, PhosphoNetworks, PhosphoSite, SIGNOR, phosphoELM; PMID 11378439, 11713579, 12832043]
FANCD2: Ser882 [PhosphoSite, SIGNOR; PMID 31167143]; Thr884 [PhosphoSite, SIGNOR; PMID 31167143]; Ser886 [PhosphoSite, SIGNOR; PMID 31167143]; Ser891 [PhosphoSite, SIGNOR; PMID 31167143]; Thr896 [PhosphoSite, SIGNOR; PMID 31167143]; Ser898 [PhosphoSite, SIGNOR; PMID 31167143]
FGA: Ser542 [PhosphoSite]; Ser609 [HPRD, PhosphoSite, phosphoELM]
FGF14: Ser228 [PhosphoSite, SIGNOR; PMID 26917740]; Ser230 [PhosphoSite, SIGNOR; PMID 26917740]
FKBP4: Thr143 [HPRD, KEA, SIGNOR; PMID 9405642]
FMR1: Ser500 [KEA, PhosphoSite, RLIMS-P; PMID 12446764]
FN1: Ser2384 [PhosphoSite]
FNIP1: Ser938 [PhosphoSite]; Ser939 [PhosphoSite]; Ser941 [PhosphoSite]; Ser946 [PhosphoSite]; Ser948 [PhosphoSite]
FOSB: Ser27 [PhosphoSite, SIGNOR; PMID 17241283]
FTO: Thr150 [PhosphoSite]
FUNDC1: Ser13 [PhosphoSite, SIGNOR, Sparser; PMID 29540794, 24746696]
FURIN: Ser773 [PhosphoSite]; Ser775 [PhosphoSite]
G3BP1: Ser149 [PhosphoSite, SIGNOR, Sparser; PMID 27920254, 33065005]
G6PD: Thr145 [SIGNOR; PMID 37478541]
GABRR1: Ser402 [HPRD; PMID 12175859]
GADD45GIP1: Ser221 [PhosphoSite]
GAP43: Thr87 [KEA; PMID 9349568]; Ser202 [HPRD, KEA, SIGNOR; PMID 1828073]; Ser203 [HPRD, KEA, SIGNOR; PMID 1828073, 9349568]; Ser238 [HPRD]; Ser239 [HPRD]
GBF1: Ser292 [PhosphoSite, SIGNOR; PMID 29898406]; Ser297 [PhosphoSite, SIGNOR; PMID 29898406]
GCH1: Ser81 [PhosphoSite, Sparser; PMID 19926872]
GGA1: Ser355 [PhosphoSite, SIGNOR; PMID 12060753]
GMFB: Ser53 [HPRD, KEA, PhosphoNetworks, PhosphoSite, SIGNOR, phosphoELM; PMID 7598724, 9030586]
GMNN: Ser184 [PhosphoSite]
GPI: Ser185 [HPRD, KEA, PhosphoSite, RLIMS-P, SIGNOR; PMID 11004567, 15637053]; Ser196 [HPRD, PhosphoSite, phosphoELM]
GRB14: Ser358 [PhosphoSite]; Ser362 [PhosphoSite]; Ser366 [PhosphoSite]; Ser370 [PhosphoSite]
GRIN2B: Ser1479 [SIGNOR; PMID 15537897]
GTF2A1: Ser241 [HPRD, KEA; PMID 11278496]; Ser242 [HPRD, KEA; PMID 11278496]; Ser277 [HPRD, KEA; PMID 11278496, 18452278]; Ser280 [HPRD, KEA, PhosphoSite, SIGNOR, phosphoELM; PMID 11278496]; Ser281 [HPRD, KEA, PhosphoSite, SIGNOR, phosphoELM; PMID 11278496]; Ser282 [HPRD, KEA; PMID 11278496, 18452278]; Ser316 [HPRD, KEA, PhosphoSite, SIGNOR, phosphoELM; PMID 11278496, 18452278]; Ser321 [HPRD, KEA, PhosphoSite, SIGNOR, phosphoELM; PMID 11278496, 18452278]
GTF2A1L: Ser356 [HPRD, KEA, SIGNOR, phosphoELM; PMID 12107178]; Ser357 [HPRD, KEA, SIGNOR, phosphoELM; PMID 12107178]; Ser418 [HPRD, KEA, SIGNOR, phosphoELM; PMID 12107178]; Ser423 [HPRD, KEA, SIGNOR, phosphoELM; PMID 12107178]
GYS1: Ser10 [HPRD, KEA, PhosphoSite, SIGNOR; PMID 2117608]; Ser645 [SIGNOR; PMID 2117608]; Ser647 [HPRD, KEA, PhosphoSite, phosphoELM; PMID 18669648, 2117608]; Ser649 [SIGNOR; PMID 2117608]; Ser652 [HPRD, KEA, PhosphoSite; PMID 19651622, 2117608]; Ser653 [HPRD, KEA, PhosphoSite, SIGNOR; PMID 19651622, 2117608]; Ser698 [HPRD, KEA, PhosphoSite, SIGNOR; PMID 20068231, 2117608]; Ser701 [HPRD, KEA; PMID 20068231, 2117608]; Thr713 [HPRD, KEA, PhosphoSite, SIGNOR; PMID 2117608]
H2AX: Tyr58 [PhosphoSite]
HCLS1: Thr16 [HPRD, KEA, PhosphoSite, SIGNOR; PMID 10806407]; Thr23 [HPRD, KEA, PhosphoNetworks, PhosphoSite, SIGNOR; PMID 10806407]
HDAC1: Ser421 [HPRD, KEA, PhosphoNetworks, PhosphoSite, SIGNOR, phosphoELM; PMID 11602581, 17287340, 18452278, 18669648, 18767875, 19413330, 19415658, 19651622, 20068231, 20166139, 17081983]; Ser423 [HPRD, KEA, PhosphoNetworks, PhosphoSite, SIGNOR, phosphoELM; PMID 11602581, 17287340, 18452278, 18669648, 18767875, 19413330, 19415658, 19651622, 20068231, 20166139, 17081983]
HDAC2: Ser394 [HPRD, KEA, PhosphoSite, SIGNOR, phosphoELM; PMID 12082111, 16565220, 17081983, 20388487]; Ser422 [HPRD, KEA, PhosphoSite, SIGNOR, phosphoELM; PMID 12082111, 17081983]; Ser424 [HPRD, KEA, PhosphoSite, SIGNOR, phosphoELM; PMID 12082111, 17081983]
HDAC3: Ser424 [HPRD, KEA, PhosphoSite, SIGNOR, phosphoELM; PMID 15805470, 18452278, 17081983]
HDAC6: Ser458 [PhosphoSite]
HES6: Ser183 [HPRD, KEA, PhosphoSite, SIGNOR; PMID 12972610]
HHEX: Ser163 [PhosphoSite]; Ser177 [PhosphoSite]
HIF1A: Thr796 [HPRD, KEA, SIGNOR; PMID 17382325]; Thr820 [HPRD, PhosphoSite, phosphoELM]
HMGA1: Ser88 [HPRD, KEA; PMID 18452278, 19415658, 19651622, 20068231, 20166139, 2806554, 15302935, 16083285]; Ser91 [HPRD, KEA, PhosphoSite; PMID 18452278, 18491316, 19413330, 19415658, 19651622, 20068231, 20166139, 20187088, 2806554, 15302935, 16083285]; Ser92 [HPRD, KEA, PhosphoSite; PMID 18452278, 18491316, 19413330, 19415658, 19651622, 20068231, 20166139, 20187088, 2806554, 15302935, 16083285]; Ser99 [HPRD, KEA, PhosphoSite, SIGNOR, phosphoELM; PMID 18452278, 19415658, 19651622, 20068231, 20166139, 2806554, 15302935, 16083285]; Ser102 [HPRD, KEA, PhosphoSite, SIGNOR, phosphoELM; PMID 18452278, 18491316, 19413330, 19415658, 19651622, 20068231, 20166139, 20187088, 2806554, 15302935, 16083285]; Ser103 [HPRD, KEA, PhosphoSite, SIGNOR, phosphoELM; PMID 18452278, 18491316, 19413330, 19415658, 19651622, 20068231, 20166139, 20187088, 2806554, 15302935, 16083285]
HMGN1: Ser7 [HPRD, PhosphoSite, SIGNOR, phosphoELM; PMID 10739259]; Ser8 [HPRD, PhosphoSite, SIGNOR, phosphoELM; PMID 10739259]; Ser86 [HPRD, PhosphoSite, phosphoELM]; Ser89 [HPRD, PhosphoSite, SIGNOR; PMID 10739259]; Ser99 [HPRD, PhosphoSite, SIGNOR, phosphoELM; PMID 10739259]
HMOX2: Ser79 [HPRD, KEA, SIGNOR; PMID 14527438]
HNRNPA1: Ser199 [KEA, PhosphoSite, phosphoELM; PMID 8451194]
HNRNPC: Ser239 [HPRD; PMID 12564933, 17287340, 17693683, 18452278, 18669648, 18691976, 19413330, 19651622, 19664995, 20058876, 20068231, 20166139]; Ser247 [HPRD, KEA; PMID 12564933, 17287340, 17693683, 18452278, 18669648, 18691976, 19413330, 19651622, 19664995, 20058876, 20068231, 20166139, 15302935, 15687492, 17081983]; Ser260 [HPRD, KEA, PhosphoSite, SIGNOR, phosphoELM; PMID 12564933, 17287340, 17693683, 18452278, 18669648, 18691976, 19413330, 19651622, 19664995, 20058876, 20068231, 20166139, 15302935, 15687492, 17081983]
HOXB7: Ser132 [PhosphoSite]; Ser133 [HPRD, KEA, PhosphoSite, SIGNOR, phosphoELM; PMID 11290787]; Thr203 [PhosphoSite]; Thr204 [HPRD, KEA, PhosphoSite, SIGNOR, phosphoELM; PMID 11290787]
HSF1: Thr142 [HPRD, KEA, PhosphoSite, SIGNOR, phosphoELM; PMID 12659875, 15302935]
HSP90AA1: Thr36 [PhosphoSite]; Ser231 [HPRD, KEA, SIGNOR; PMID 17287340, 18088087, 18452278, 18510355, 18767875, 19651622, 20068231, 20166139, 2492519, 15822905, 89123325]; Ser263 [HPRD, KEA, PhosphoSite, SIGNOR, phosphoELM; PMID 17287340, 18088087, 18212344, 18452278, 18510355, 18669648, 18691976, 18707149, 18767875, 19413330, 19415658, 19651622, 20068231, 20166139, 20187088, 2492519, 15822905, 17081983, 89123325]; Ser353 [HPRD, KEA, PhosphoNetworks, PhosphoSite, phosphoELM; PMID 17287340, 18088087, 18452278, 18510355, 18767875, 19651622, 20068231, 20166139, 2492519, 15822905, 89123325]; Ser385 [HPRD, KEA, PhosphoNetworks, PhosphoSite, phosphoELM; PMID 17287340, 18088087, 18212344, 18452278, 18510355, 18669648, 18691976, 18707149, 18767875, 19413330, 19415658, 19651622, 20068231, 20166139, 20187088, 2492519, 15822905, 89123325]; Thr725 [PhosphoSite]; Ser726 [PhosphoSite]
HSP90AB1: Ser226 [HPRD, KEA, PhosphoNetworks, PhosphoSite, SIGNOR, phosphoELM; PMID 16964243, 17081983, 18088087, 1956339, 2492519, 92065884, 18591256]; Ser255 [HPRD, KEA, PhosphoNetworks, PhosphoSite, SIGNOR, phosphoELM; PMID 15302935, 15822905, 16094384, 16565220, 16964243, 17081983, 18088087, 1956339, 2492519, 92065884, 18591256]; Ser718 [PhosphoNetworks, PhosphoSite]
HSPA1A: Thr636 [PhosphoSite]
HSPH1: Ser509 [HPRD, KEA, SIGNOR; PMID 10772927, 12558502]
HTT: Ser13 [PhosphoSite]; Ser16 [PhosphoSite]
IFI16: Ser132 [HPRD, KEA, PhosphoSite, SIGNOR, phosphoELM; PMID 11115400]
IGF2R: Ser2409 [HPRD, KEA, PhosphoNetworks, PhosphoSite, SIGNOR, phosphoELM; PMID 17081983, 8318012]; Ser2484 [HPRD, KEA, PhosphoNetworks, PhosphoSite, SIGNOR, phosphoELM; PMID 17081983, 8318012]
IGFBP1: Ser126 [HPRD, PhosphoSite, phosphoELM]; Ser144 [HPRD, PhosphoSite, phosphoELM]; Ser194 [HPRD, PhosphoSite, phosphoELM]
IGFBP3: Ser138 [HPRD, KEA, PhosphoSite, SIGNOR; PMID 10650937]; Ser140 [HPRD, KEA, PhosphoSite, SIGNOR; PMID 10650937]; Ser144 [HPRD, KEA, PhosphoSite, phosphoELM; PMID 10650937]; Ser145 [HPRD; PMID 10650937]; Ser146 [HPRD, KEA, PhosphoSite, phosphoELM; PMID 10650937]; Ser194 [PhosphoSite]; Ser200 [PhosphoSite]
IKZF1: Ser13 [SIGNOR; PMID 21750978]; Thr23 [SIGNOR; PMID 21750978]; Ser63 [SIGNOR; PMID 21750978]; Ser101 [SIGNOR; PMID 21750978]; Ser295 [SIGNOR; PMID 21750978]
IL16: Ser42 [HPRD, KEA; PMID 12450396]; Ser743 [HPRD, KEA, PhosphoSite, SIGNOR; PMID 12450396]
IP6K2: Ser347 [PhosphoSite, SIGNOR; PMID 21262846]; Ser356 [PhosphoSite, SIGNOR; PMID 21262846]
IRS1: Ser24 [HPRD, KEA, PhosphoSite, SIGNOR, phosphoELM; PMID 15849359, 8349691]; Thr88 [SIGNOR; PMID 8349691]; Ser99 [KEA, SIGNOR; PMID 8349691]; Ser330 [SIGNOR; PMID 8349691]; Thr502 [HPRD, KEA, SIGNOR; PMID 8349691]; Thr811 [SIGNOR; PMID 8349691]
JUN: Ser63 [KEA, NCI-PID; PMID 11896587, 11948398, 15302935, 15378002, 8137421, 8654373]; Ser73 [KEA, NCI-PID; PMID 11971971, 12531896, 15302935, 15378002, 8137421, 8654373]; Thr231 [HPRD, KEA, PhosphoSite, SIGNOR, phosphoELM; PMID 1516134, 11075956]; Ser243 [HPRD, KEA, PhosphoSite, phosphoELM; PMID 1516134, 1651323, 1846781, 91332050]; Ser249 [HPRD, KEA, PhosphoSite, SIGNOR, phosphoELM; PMID 1516134, 19413330, 8464713]
KDM1A: Ser131 [PhosphoSite, SIGNOR; PMID 25999347]; Ser137 [PhosphoSite, SIGNOR; PMID 25999347]
KIF1C: Ser1092 [HPRD, KEA, PhosphoSite, SIGNOR, phosphoELM; PMID 10559254, 18669648, 20068231, 17081983]
KIR3DL1: Ser385 [PhosphoSite, SIGNOR; PMID 17911614]; Ser388 [PhosphoSite, SIGNOR; PMID 17911614]
KLF1: Thr23 [HPRD, KEA, SIGNOR, phosphoELM; PMID 9722526]
L1CAM: Thr1172 [PhosphoSite]; Ser1177 [HPRD, KEA; PMID 18452278, 18669648, 19651622, 20068231, 8592152]; Ser1181 [HPRD, KEA, PhosphoSite, SIGNOR, phosphoELM; PMID 8592152, 18452278, 18669648, 19651622, 20068231]
LEF1: Ser42 [PhosphoSite]; Ser61 [PhosphoSite]
LGALS3: Ser6 [HPRD, KEA, PhosphoSite, phosphoELM; PMID 10961987, 8253806]; Ser12 [HPRD, KEA, PhosphoSite, phosphoELM; PMID 8253806]
LIG1: Ser66 [HPRD, KEA, PhosphoNetworks, PhosphoSite, SIGNOR, phosphoELM; PMID 10523317, 15302935, 17693683, 18452278, 18669648, 18767875, 19413330, 19415658, 19651622, 19664994, 19664995, 20058876, 20068231, 20230923, 17081983, 12851383]
MAPK1: Ser246 [PhosphoSite]; Ser248 [PhosphoSite]
MAPK9: Thr404 [HPRD, KEA, PhosphoSite, SIGNOR, phosphoELM; PMID 11062067]; Ser407 [HPRD, KEA, PhosphoSite, SIGNOR, phosphoELM; PMID 11062067]
MAPRE2: Ser236 [PhosphoSite]
MAPT: Thr39 [PhosphoSite]
MAX: Ser2 [HPRD, KEA, PhosphoSite, SIGNOR, phosphoELM; PMID 11535131, 18691976, 19413330, 19651622, 20068231, 8247525, 9115440, 17081983, 7735324, 8018564]; Ser11 [HPRD, KEA, PhosphoSite, SIGNOR, phosphoELM; PMID 11535131, 19413330, 19651622, 20068231, 8247525, 9115440, 17081983, 7735324, 8018564]; Ser129 [HPRD, KEA; PMID 11535131]; Ser131 [HPRD, KEA; PMID 11535131, 19651622]; Ser132 [HPRD, KEA; PMID 11535131, 18452278, 19651622]; Ser133 [KEA; PMID 11535131]; Ser135 [HPRD, KEA; PMID 11535131, 18452278, 19651622]; Ser138 [HPRD, KEA; PMID 11535131]; Ser140 [HPRD, KEA, PhosphoSite; PMID 11535131, 19651622]; Ser141 [HPRD, KEA; PMID 11535131, 18452278]; Ser142 [HPRD, KEA; PMID 11535131]; Ser144 [HPRD, KEA, PhosphoSite; PMID 11535131, 18452278, 19651622]